MNXR204734: reaction in the MetaNetX namespace

Reaction: NADH (MNXM10) + acetyl-CoA (MNXM1104266) + 5-octenoylcoa (MNXM1560690) + H(+) (MNXM1) = 2,7-decadienoylcoa (MNXM1560254) + CoA (MNXM727276) + NAD(+) (MNXM8) + H2O (WATER)
Mass and charge balanced.

The same reaction in each source database:
- VMH FAOXC102C81m: Water + Nicotinamide adenine dinucleotide + Coenzyme A + 2,7-decadienoylcoa => h + Nicotinamide adenine dinucleotide - reduced + Acetyl-CoA + 5-octenoylcoa
- VMH FAOXC102C81x: Nicotinamide adenine dinucleotide + Coenzyme A + Water + 2,7-decadienoylcoa => h + Nicotinamide adenine dinucleotide - reduced + Acetyl-CoA + 5-octenoylcoa
